Reaction: isatinate (MNXM11906) + H(+) (MNXM1) = CO2 (MNXM13) + O-aminobenzaldehyde (MNXM147240)
Mass and charge balanced.

The same reaction in each source database:
- MetaCyc: isatinate + H+ => O-aminobenzaldehyde + CO2

Names: benzoylformate decarboxylase
EC numbers: 4.1.1.7 (benzoylformate decarboxylase)
Source identifiers: MetaCyc RXN-3945
MetaNetX MNXR121688
